RHEA:76899: cyclohexylamine + NADP(+) + H2O = cyclohexanone + NH4(+) + NADPH + H(+)

Left side:
- cyclohexylamine [cyclohexylammonium]: CHEBI:42939; formula C6H14N, charge 1; SMILES [NH3+]C1CCCCC1
- NADP(+) [NADP(3−)]: CHEBI:58349; formula C21H25N7O17P3, charge -3; SMILES NC(=O)c1ccc[n+]([C@@H]2O[C@H](COP(=O)([O-])OP(=O)([O-])OC[C@H]3O[C@@H](n4cnc5c(N)ncnc54)[C@H](OP(=O)([O-])[O-])[C@@H]3O)[C@@H](O)[C@H]2O)c1
- H2O [water]: CHEBI:15377; formula H2O, charge 0; SMILES O
Right side:
- cyclohexanone: CHEBI:17854; formula C6H10O, charge 0; SMILES O=C1CCCCC1
- NH4(+) [ammonium]: CHEBI:28938; formula H4N, charge 1; SMILES [NH4+]
- NADPH [NADPH(4−)]: CHEBI:57783; formula C21H26N7O17P3, charge -4; SMILES NC(=O)C1=CN([C@@H]2O[C@H](COP(=O)([O-])OP(=O)([O-])OC[C@H]3O[C@@H](n4cnc5c(N)ncnc54)[C@H](OP(=O)([O-])[O-])[C@@H]3O)[C@@H](O)[C@H]2O)C=CC1
- H(+) [hydron]: CHEBI:15378; formula H, charge 1; SMILES [H+]
Reaction SMILES (left to right): [NH3+]C1CCCCC1.NC(=O)C1=CC=C[N+]([C@@H]2O[C@H](COP(=O)([O-])OP(=O)([O-])OC[C@H]3O[C@@H](N4C=NC5=C4N=CN=C5N)[C@H](OP(=O)([O-])[O-])[C@@H]3O)[C@@H](O)[C@H]2O)=C1.[H]O[H]>>O=C1CCCCC1.[H][N+]([H])([H])[H].NC(=O)C1=CN([C@@H]2O[C@H](COP(=O)([O-])OP(=O)([O-])OC[C@H]3O[C@@H](N4C=NC5=C4N=CN=C5N)[C@H](OP(=O)([O-])[O-])[C@@H]3O)[C@@H](O)[C@H]2O)C=CC1.[H+]
Status: approved, chemically balanced.
Cross-references: MetaCyc RXN-22960
Comment: Published in: Mayol, O., Bastard, K., Beloti, L., Frese, A., Turkenburg, J.P., Petit, J.L., Mariage, A., Debard, A., Pellouin, V., Perret, A., de Berardinis, V., Zaparucha, A., Grogan, G. and Vergne-Vaxelaire, C. A family of native amine dehydrogenases for the asymmetric reductive amination of ketones. Nature Catalysis 2 (2019) 324–333. DOI:10.1038/s41929-019-0249-z
Specific form of: a secondary alkyl amine + NADP(+) + H2O = a ketone + NH4(+) + NADPH + H(+) (RHEA:74179)
